Organism: Homo sapiens

Complexes listed under this subunit:
1. URI1 prefoldin co-chaperone: [this subunit], URI1, PDRG1, UXT, PFDN2 [ComplexPortal, SIGNOR; PMID 14755292, 31738558]
2. prefoldin complex: [this subunit], PFDN1, URI1, VBP1, SLMAP, PFDN5, PFDN4, PDRG1, UXT, PFDN2 [Compleat; PMID 9630229]
3. Prefoldin co-chaperone complex: [this subunit], PFDN1, VBP1, PFDN5, PDRG1, PFDN2 [ComplexPortal; PMID 34761191, 14755292, 38498526, 38532014, 32699605]
4. Prefoldin co-chaperone: [this subunit], PFDN1, VBP1, PFDN5, PFDN4, PFDN2 [CORUM, Compleat, ComplexPortal, SIGNOR, hu.MAP2; PMID 31738558, 9463374, 12456645, 14634002, 14755292, 32699605]

Subunit: PFDN6